Pathway figure: Molecular mechanism underling OligoGM1 neurotrophic function
Paper: Modulation of calcium signaling depends on the oligosaccharide of GM1 in Neuro2a mouse neuroblastoma cells. Giulia Lunghi, et al. Glycoconj J. 2020;37(6):713-727. PMC7679337, Fig. 7
Text mining of the figure suggests these Homo sapiens genes: NGF, NTRK1, PLP2, PLCG1, PLCG2, PRKCA, PRKCE, PRKCG, PRKCH, PRKCQ, PRKCB, PRKCD, PRKCI, PRKCZ, PRKD3, IK

Caption: Schematic representation of molecular mechanism underling OligoGM1 neurotrophic function. OligoGM1 enhances the activation of TrkA signaling pathway, which could be associated to an increased activation of PLCγ1, leading to the formation of second messengers DAG and IP3. These events bring to the opening of Ca2+ channels on the PM and on endoplasmic reticulum, leading to an increase of cytosolic Ca2+ responsible for N2a differentiation. TrkA, neurotrophin tyrosine kinase receptor A; NGF, nerve growth factor; PLCγ, phospholipase C gamma; PIP2, phosphatidylinositol 4,5-bisphosphate; DAG, diacyl-glycerol; IP3, inositol 1,4,5-trisphosphate; PKC, protein kinase C; TRPC, transient receptor potential channel; RER, rough endoplasmic reticulum. GM1 sugar code is according to Varki et al. 2015 []. This image is updated from Chiricozzi et al. []
